iECIAI1_1343: Citric Acid Cycle
Organism: Escherichia coli IAI1
14 reactions and 21 genes.
The model file names no subsystems; reactions are grouped by the subsystem or pathway that their identifiers have in BiGG, VMH, KEGG or MetaCyc, so a group may be only a fragment of its pathway.

1. Fumarase (FUM), EC 4.2.1.2
   Fumarate + H2O <=> L-Malate  (cytosol)
   Genes: fumA [ECIAI1_1663] or fumC [ECIAI1_1662]
   Rhea 12463, 12461; KEGG R01082; MetaNetX MNXR99705

2. Malate dehydrogenase (MDH), EC 1.1.1.37, 1.1.1.299
   L-Malate + NAD+ <=> H+ + NADH + Oxaloacetate  (cytosol)
   Genes: mdh [ECIAI1_3378]
   Rhea 21432, 21433; KEGG R00342; MetaNetX MNXR101439

3. Citrate synthase (CS), EC 2.3.3.16, 2.3.3.1, 2.3.3.3
   Acetyl-CoA + H2O + Oxaloacetate => Citrate + CoA + H+  (cytosol)
   Genes: gltA [ECIAI1_0694]
   Rhea 16847, 16846; KEGG R00351; MetaNetX MNXR96920

4. Aconitase (half-reaction A, Citrate hydro-lyase) (ACONTa), EC 4.2.1.3
   Citrate <=> Cis-Aconitate + H2O  (cytosol)
   Genes: acnB [ECIAI1_0116] or acnA [ECIAI1_1299]
   Rhea 10230, 10229; KEGG R01325; MetaNetX MNXR95386

5. Aconitase (half-reaction B, Isocitrate hydro-lyase) (ACONTb), EC 4.2.1.3
   Cis-Aconitate + H2O <=> Isocitrate  (cytosol)
   Genes: acnB [ECIAI1_0116] or acnA [ECIAI1_1299]
   Rhea 22145, 22144; KEGG R01900; MetaNetX MNXR95387

6. Isocitrate dehydrogenase (NADP) (ICDHyr), EC 1.1.1.42
   Isocitrate + NADP+ <=> 2-Oxoglutarate + CO2 + NADPH  (cytosol)
   Genes: icd [ECIAI1_1174]
   Rhea 19629, 19630; KEGG R00267; MetaNetX MNXR100781

7. 2-Oxogluterate dehydrogenase (AKGDH), EC 1.2.1.52, 2.3.1.61, 1.8.1.4, 1.2.4.2
   2-Oxoglutarate + CoA + NAD+ => CO2 + NADH + Succinyl-CoA  (cytosol)
   Genes: lpd [ECIAI1_0114] and sucA [ECIAI1_0699] and sucB [ECIAI1_0700]
   Rhea 27789, 27788; KEGG R08549; MetaNetX MNXR95655

8. Succinyl-CoA synthetase (ADP-forming) (SUCOAS), EC 6.2.1.5
   ATP C10H12N5O13P3 + CoA + Succinate <=> ADP C10H12N5O10P2 + Phosphate + Succinyl-CoA  (cytosol)
   Genes: sucC [ECIAI1_0701] and sucD [ECIAI1_0702]
   Rhea 17664, 17663; KEGG R00405; MetaNetX MNXR104635

9. Citrate lyase (CITL), EC 4.1.3.6
   Citrate => Acetate + Oxaloacetate  (cytosol)
   Genes: (citF [ECIAI1_0599] and citE [ECIAI1_0600] and citD [ECIAI1_0601]) and citX [ECIAI1_0598]
   Rhea 10763, 10762; KEGG R00362; MetaNetX MNXR96731

10. Malate oxidase (MOX), EC 1.1.5.4
   L-Malate + O2 <=> Hydrogen peroxide + Oxaloacetate  (cytosol)
   Rhea 10513, 10512; KEGG R00360; MetaNetX MNXR101715

11. Malate dehydrogenase (ubiquinone 8 as acceptor) (MDH2)
   L-Malate + Ubiquinone-8 => Oxaloacetate + Ubiquinol-8  (cytosol)
   Genes: mqo [ECIAI1_2294]
   Rhea 29084, 29086; MetaNetX MNXR101440

12. Malate dehydrogenase (menaquinone 8 as acceptor) (MDH3)
   L-Malate + Menaquinone 8 => Menaquinol 8 + Oxaloacetate  (cytosol)
   Genes: mqo [ECIAI1_2294]
   Rhea 29090, 29089; MetaNetX MNXR101441

13. Fumarate reductase (FRD2)
   Fumarate + Menaquinol 8 => Menaquinone 8 + Succinate  (cytosol)
   Genes: frdD [ECIAI1_4388] and frdC [ECIAI1_4389] and frdB [ECIAI1_4390] and frdA [ECIAI1_4391]
   Rhea 29216, 29215; MetaNetX MNXR99637

14. Fumarate reductase (FRD3), EC 1.3.99.1
   2-Demethylmenaquinol 8 + Fumarate => 2-Demethylmenaquinone 8 + Succinate  (cytosol)
   Genes: frdD [ECIAI1_4388] and frdC [ECIAI1_4389] and frdB [ECIAI1_4390] and frdA [ECIAI1_4391]
   MetaNetX MNXR99639